Candidate Homo sapiens genes, from OCR of the figure and alias matching: WNT7A, FZD7, FZD10, WNT10B, FZD4, WNT2, FZD6, WNT7B, FZD1, CTNNB1, WNT5A, WNT6, FZD5, WNT3A, WNT2B, FZD2, WNT3, WNT1, WNT8A, WNT11, WNT9A, WNT9B, WNT10A, WNT5B, SDC2, FZD3, WNT4, FZD8, WNT8B, WNT16, FZD9

Caption: Model for Sulf regulation of Wnt signaling. The model of Ai et al. [] proposes that Wnt ligands are sequestered away from signal transduction receptors (Frizzled’s) because of an association with HSPGs on the cell surface or ECM. The removal of 6-O-S (denoted in the solid color with the other S modifications denoted in white) from heparan sulfate chains by the action of the Sulf weaken the association of the Wnt ligand with the HSPG, which permits engagement of the Frizzled receptor. This initiates a chain of cytoplasmic events which leads to the accumulation of β-catenin in the nucleus of the cell and culminates in the activation of a set of “Wnt target genes” (“canonical Wnt signaling pathway”). The Sulfs, on the hand, can negatively regulate other signaling pathways. For example, the Sulfs inhibit FGF-2 mediated signaling by apparently disrupting ternary signaling complexes, consisting of FGF-2, an HSPG, and the FGF-2 receptor, FGFR1 []. A diagram depicting the negative the effect of a Sulf on FGF-2 signaling is provided in []. The Sulf is shown in forms: bound to the plasma membrane and as a soluble secreted protein.
Paper: SULF-2: AN EXTRACELLULAR MODULATOR OF CELL SIGNALING AND A CANCER TARGET CANDIDATE. Steven D. Rosen, et al. Expert Opin Ther Targets. ;14(9):935-949. PMC3126665, F3
Pathway figure: Sulf regulation of Wnt signaling
